Drug: Codein phosphate and guaifenesin
KEGG drug D02263
Also called: Brontex (TN); Tussi-organidin NR (TN)

Properties
  Component: Codeine phosphate, Guaifenesin

Efficacy
  Expectorant

Classification
  Anatomical Therapeutic Chemical (ATC) classification > R RESPIRATORY SYSTEM > R05 COUGH AND COLD PREPARATIONS > R05F COUGH SUPPRESSANTS AND EXPECTORANTS, COMBINATIONS > R05FA Opium derivatives and expectorants > R05FA02 Opium derivatives and expectorants

Comment
  Mixture of Codeine phosphate and Guaifenesin
  ATC code: R05FA02

Cross-references
  PubChem: 7849322
